Glycan: (Fuc2Me3Me)1 (Xyl2Me)1
KEGG glycan G09205

Properties
Mass: 338.4
Composition: (Fuc2Me3Me)1 (Xyl2Me)1

Cross-references
CCSD:
GlyTouCan: G87763QO
JCGGDB: JCGG-STR014558
